Pathway figure: Review of Toxicity Mechanism Studies of Electronic Cigarettes on Respiratory System
Paper: A Review of Toxicity Mechanism Studies of Electronic Cigarettes on Respiratory System. Lilan Wang, et al. Int J Mol Sci. 2022 May;23(9):5030. PMC9102406, F3
Candidate Homo sapiens genes, from OCR of the figure and alias matching: NOD1, EGFR, KEAP1, SOD1, SOD2, AHR, CYP1A1
Candidate Mus musculus genes, from OCR of the figure and alias matching: Tlr4, Nod1, Egfr, Keap1, Sod1, Sod2, Ahr, Cyp1a1

Caption: The signal pathways of e-cigarette toxicity mechanisms. E-cigarette smoke exposure can also activate the p38 MAPK, TLR-4/NF-κB, and EGFR/ERK signal pathways to promote the release of inflammatory mediators. The PKCα/ERK pathway is stimulated by e-cigarette smoke through the nicotinic receptors α7nAchR to cause inflammation response. E-cigarette smoke exposure can increase cytoplasmic Ca2+ to induce MMP protease release and increase the risk of lung damage. In addition, the activation of the Nrf2 signal pathway caused by e-cigarette smoke exposure following the upregulation of SOD and HO-1 could reduce lung damage. E-cigarette smoke exposure can also cause genetic toxicity via the AhR signal pathway’s activation and cell apoptosis via the caspase-3 signal pathway. Abbreviation: AhR, aryl hydrocarbon receptor; CYP1A1/B1; cytochrome P-450 1A1/B1; EGFR, epidermal growth factor receptor; ERK, extracellular regulated protein kinases; MMP, matrix metalloproteinase; NOD-1, nucleotide-binding oligomerization domain-containing protein-1; PKCα, protein kinase C-α; SOD, superoxide dismutase; TLR-4, toll-like receptor 4.
